Mutual regulation between miRNAs and the Wnt pathway determine the survival of Mycobacterium tuberculosis (M
Activation of the Wnt Pathway by Mycobacterium tuberculosis: A Wnt–Wnt Situation. Tomás Villaseñor, et al. Front Immunol. 2017;8:50. PMC5285348, Figure 8

Mutual regulation between miRNAs and the Wnt pathway determine the survival of Mycobacterium tuberculosis (M. tuberculosis)-infected macrophage and the profile of the inflammatory response. Upon interaction of M. tuberculosis with TLR2 and TLR4, NFκB activation leads to increased miR155 levels which, besides its negative effect on autophagy and apoptosis, through the negative modulation of key inhibitors of the Wnt pathway (APC and HMG-box transcription factor 1) leads to β-catenin/TCF-mediated expression of miR2, miR125b, miR146b (a target of the Wnt5a signaling pathway), and miR29, thus wiping off the pro-inflammatory response. Additionally, miR29 further enhances Wnt signaling by targeting distinct set of Wnt negative regulators (Dikkopf-1, Kremen2, and sFRP2).

Candidate Homo sapiens genes, from OCR of the figure and alias matching: TLR2, ATG4A, MYD88, HBP1, APC, PRDM1, DKK1, FOXO3, TNF, FZD4
